Organism: Mus musculus
Source: PhosphoSitePlus disease-associated sites

Proteins with other changes (1):
- Naca (nascent polypeptide-associated complex alpha polypeptide): S2015-p  (S43A homozygote mice shows a decreased bone volume); PMID 19884350

Disease: osteopenia
